Intracellular trafficking pathways of furin in different cellular compartments
Beyond Processing: Furin as a Central Hub in Viral Pathogenesis and Genetic Susceptibility. Adrián Alejandro Silva-Ríos, et al. Biomolecules. 2025 Nov;15(11). PMC12649860, F4

Intracellular trafficking pathways of furin in different cellular compartments. The schematic illustrates three distinct trafficking routes of furin, each color-coded to represent specific cellular processes: The red pathway depicts endocrine/neuroendocrine cell-specific trafficking, where AP-1 mediates furin budding from the trans-Golgi network (TGN) to immature secretory granules (ISGs). In this pathway, phosphofurin acidic cluster sorting protein 1 (PACS-1) functions as an adaptor, linking CK2-phosphorylated furin to the AP-1/clathrin machinery for TGN retrieval. Alternatively, furin-containing vesicles may progress to mature secretory granules (MSGs) for hormone processing. The green pathway represents basolateral targeting, where AP-4 directs furin transport from either the TGN or endosomal compartments to the basolateral membrane. At the membrane, filamin (ABP-280) anchors furin to the actin cytoskeletal network. The blue pathway encompasses complex bidirectional trafficking between multiple compartments. Furin internalization from the plasma membrane occurs via clathrin and dynamin-dependent endocytosis, primarily mediated by tyrosine-based motifs interacting with AP-2. During endosomal transit, PX domain-containing phosphoinositide-binding proteins modulate furin sorting. Early endosomes serve as decision points (1). PP2A-mediated dephosphorylation targets furin for TGN return via late endosomal intermediates, with phosphate release (2). CK2-phosphorylated furin undergoes PACS-1-dependent recycling to the plasma membrane. Dashed lines indicate the putative PP2A-dependent route from post-TGN endosomal compartments to the cell surface. Throughout these pathways, CK2 and PACS-1 participate at multiple trafficking nodes, highlighting their central role in furin localization dynamics. This integrated model demonstrates how post-translational modifications (phosphorylation and dephosphorylation) together with adaptor protein interactions coordinate furin’s subcellular distribution and functional specialization across different cell types. Figure Modified from Thomas et al. (2002) [55]

Automatic matches of the figure's words to Homo sapiens gene names (unchecked): FURIN, FOS, FOSB, JUN, JUNB, JUND, TFAP4, TFAP2A, CSNK2A1, CSNK2A2, CSNK2B, PACS1, CISH, TG, H3P3, PTPA, ACTA1, ACTA2, ACTB, ACTC1, ACTG1, ACTG2
